Curated chemical-gene interactions, Comparative Toxicogenomics Database
Organism: Sus scrofa

The compound binds to protein:
- CHRM2 (PMID 12757728)

Interactions in context:
- brucine analog promotes the reaction [the compound binds to CHRM2 protein] (PMID 12757728)
- [the compound binds to CHRM2 protein] affects the reaction [1,3-bis(4-(phthalimidomethoxyiminomethyl)pyridinium-1-yl)propane binds to CHRM2 protein] (PMID 16362429)
- Strychnine analog promotes the reaction [the compound binds to CHRM2 protein] (PMID 12757728)

Compound: N-Methylscopolamine (MeSH D019832)
